MNXR167069: reaction in the MetaNetX namespace

Reaction: NADH (MNXM10) + N-ethylmaleimide (MNXM19697) + H(+) (MNXM1) = N-ethylsuccinimide (MNXM19698) + NAD(+) (MNXM8)
Mass and charge balanced.
Compounds:
- NADH (MNXM10; chebi:57945), C21H27N7O14P2, charge -2, SMILES NC(=O)C1=CN([C@@H]2O[C@H](COP(=O)([O-])OP(=O)([O-])OC[C@H]3O[C@@H](N4C=NC5=C4N=CN=C5N)[C@H](O)[C@@H]3O)[C@@H](O)[C@H]2O)C=CC1
- N-ethylmaleimide (MNXM19697; chebi:44485), C6H7NO2, charge 0, SMILES CCN1C(=O)C=CC1=O
- H(+) (MNXM1; mnx:PROTON), H, charge 1, SMILES [H+]
- N-ethylsuccinimide (MNXM19698; chebi:44348), C6H9NO2, charge 0, SMILES CCN1C(=O)CCC1=O
- NAD(+) (MNXM8; chebi:57540), C21H26N7O14P2, charge -1, SMILES NC(=O)C1=CC=C[N+]([C@@H]2O[C@H](COP(=O)([O-])OP(=O)([O-])OC[C@H]3O[C@@H](N4C=NC5=C4N=CN=C5N)[C@H](O)[C@@H]3O)[C@@H](O)[C@H]2O)=C1

The same reaction in each source database:
- Rhea 35527: N-ethylmaleimide + NADH + H(+) = N-ethylsuccinimide + NAD(+)
